Relations of Homo sapiens 4alpha-methylzymosterol in Recon X, through Pathway Commons
These relations were computed from reaction records, so a cited paper may support only one of the underlying steps.

4alpha-methylzymosterol is produced from 3-dehydro-4-methylzymosterol [PMID 10544267, 12732193, 12829805]; zymosterol [PMID 11108725].
4alpha-methylzymosterol is used to produce 3-dehydro-4-methylzymosterol [PMID 10544267, 12732193, 12829805]; zymosterol [PMID 11108725].